Relations of Homo sapiens ZFC3H1 in Comparative Toxicogenomics Database, through Pathway Commons
This database curates links between chemicals and genes. Its gene-to-gene pairs are inferred by rule, often only because both genes are linked to the same chemical, so the cited papers may not show a direct effect.

ZFC3H1 has its expression controlled by INS [PMID 28628672].
ZFC3H1 is affected by 3-isobutyl-1-methyl-7H-xanthine [PMID 28628672]; 4,4'-sulfonyldiphenol [PMID 28628672]; Arsenic [PMID 18414638]; FR900359 [PMID 37730182]; Resveratrol [PMID 23557933]; Silver [PMID 26014281]; acrolein [PMID 32699268]; aflatoxin B1 [PMID 27153756]; alpha-pinene [PMID 32699268]; aristolochic acid A [PMID 33212167]; atrazine [PMID 22378314]; bisphenol A [PMID 28628672, 32156529, 36232920]; bisphenol F [PMID 28628672]; caffeine [PMID 35688186]; cisplatin [PMID 27594783]; copper(II) sulfate [PMID 19549813]; coumarin [PMID 35688186]; crocidolite asbestos [PMID 18687144]; dexamethasone [PMID 28628672]; doxorubicin [PMID 29803840]; formaldehyde [PMID 20655997, 23416264]; indometacin [PMID 28628672]; ivermectin [PMID 32959892]; nickel atom [PMID 24768652, 25583101]; ozone [PMID 32699268].
ZFC3H1 is affected by perfluorooctane-1-sulfonic acid [PMID 27153767, 37528559]; ribonucleotide; silicon dioxide [PMID 25895662]; urethane [PMID 28818685]; volatile organic compound [PMID 32699268].